Organisms with evidence: not recorded in this copy
Source: MetaCyc

Steps:
1. rot-2'-enonate => 4'-hydroxy-rot-2'-enonate
   no enzyme is linked to this step in the database
2. 4'-hydroxy-rot-2'-enonate + an oxidized unknown electron carrier + H+ => amorphigenin + a reduced unknown electron carrier
   no enzyme is linked to this step in the database
3. rot-2'-enonate => 5'-hydroxy-rot-2'-enonate
   no enzyme is linked to this step in the database
4. 5'-hydroxy-rot-2'-enonate + an oxidized unknown electron carrier + H+ => amorphigenin + a reduced unknown electron carrier
   no enzyme is linked to this step in the database
5. rot-2'-enonate + an oxidized unknown electron carrier + H+ => rotenone + a reduced unknown electron carrier
   no enzyme is linked to this step in the database
6. rotenone + oxygen + a reduced unknown electron carrier => amorphigenin + H2O + an oxidized unknown electron carrier (EC 1.14.99.-)
   no enzyme is linked to this step in the database

Pathway name: rotenoid biosynthesis I

Identifier: PWY-5775
Synonyms: rotenone and amorphigenin biosynthesis
Pathway class: Rotenoid Biosynthesis
Linked pathways: rot-2'-enonate -> rot-2'-enonate biosynthesis
Expected taxonomic range: Fabaceae
Expected taxonomic range: Fabaceae
